OR10G2 (olfactory receptor, family 10, subfamily G, member 2)
Signalling relations curated in SPIKE. Organism: Homo sapiens.

Member of: Olfactory receptors-F10 (family)